MNXR200805: peptide-O-fucosyltransferase

Reaction: L-seryl-[protein] + GDP-beta-L-fucose = GDP + 3-O-(alpha-L-fucosyl)-L-seryl-[protein]
Not balanced or not checked.
Compounds:
- L-seryl-[protein] (MNXM1091328; rheaG:9863)
- GDP-beta-L-fucose (MNXM1364176; chebi:57273), C16H23N5O15P2, charge -2, SMILES C[C@@H]1O[C@H](OP(=O)([O-])OP(=O)([O-])OC[C@H]2O[C@@H](N3C=NC4=C3N=C(N)NC4=O)[C@H](O)[C@@H]2O)[C@@H](O)[C@H](O)[C@@H]1O
- GDP (MNXM1103285; chebi:58189), C10H12N5O11P2, charge -3, SMILES NC1=NC2=C(N=CN2[C@@H]2O[C@H](COP(=O)([O-])OP(=O)([O-])[O-])[C@@H](O)[C@H]2O)C(=O)N1
- 3-O-(alpha-L-fucosyl)-L-seryl-[protein] (MNXM1563329; rheaG:17914)
EC numbers: 2.4.1.221 (peptide-O-fucosyltransferase)

The same reaction in each source database:
- Rhea 63644: L-seryl-[protein] + GDP-beta-L-fucose = 3-O-(alpha-L-fucosyl)-L-seryl-[protein] + GDP + H(+)
